A human signalling or metabolic network element (an asterisk marks a variant)

## Definition
(C3b+Bb) -- (CFH,(CD55+CR1)) -> C3b -- (CFI+(CFH,CR1,CD46)) -> iC3b -- (CFI+CR1) -> C3dg -- Plasmin -> C3d

## Steps
Step 1: (C3b+Bb) (Complement component 3b+Complement factor Bb) is converted or moved to C3b (Complement component 3b) by (CFH,(CD55+CR1)) (CFH, (CD55+CR1)).
Step 2: C3b is converted or moved to iC3b (Complement iC3b) by (CFI+(CFH,CR1,CD46)) (CFI+(CFH, CR1, CD46)).
Step 3: iC3b is converted or moved to C3dg (Complement component 3dg) by (CFI+CR1).
Step 4: C3dg is converted or moved to C3d (Complement component 3d) by Plasmin.

## Metabolites
  Complement component 3b (C22533)
  Complement factor Bb (C22540)
  Complement iC3b (C22535)
  Complement component 3dg (C22536)
  Plasmin (C00471)
  Complement component 3d (C22538)

## Genes
  CFH; complement factor H (GeneID 3075)
  CD55; CD55 molecule (Cromer blood group) (GeneID 1604)
  CR1; complement C3b/C4b receptor 1 (Knops blood group) (GeneID 1378)
  CFI; complement factor I (GeneID 3426)
  CD46; CD46 molecule (GeneID 4179)

Name of this network: Alternative pathway of complement cascade, C3b breakdown
KEGG network element N01496, Homo sapiens
Type: Reference

## Network maps
  Complement cascade (nt06513)

## Pathways
  Complement and coagulation cascades (hsa04610)

## References
  Merle NS et al. Complement System Part I - Molecular Mechanisms of Activation and Regulation. Front Immunol 6:262 (2015) doi:10.3389/fimmu.2015.00262
  Mastellos DC et al. Clinical promise of next-generation complement therapeutics. Nat Rev Drug Discov 18:707-729 (2019) doi:10.1038/s41573-019-0031-6
  Kouser L et al. Properdin and factor h: opposing players on the alternative complement pathway "see-saw". Front Immunol 4:93 (2013) doi:10.3389/fimmu.2013.00093
